# SdaR regulon

Organism: Enterococcus faecalis V583
Source: RegPrecise 3
Regulator type: Transcription factor
Regulation mode: activator
Size: 3 genes in 2 operons
Method: comparative genomics reconstruction; positions are relative to the first gene's start codon

Regulated operons:
- sdaR. Site: CCTTGTGACTAAGAACTAAC at -153 (score 4.7). Genes: sdaR (EF2645): Glycerate utilization transcriptional regulator SdaR, SdaR family.
- grtP-garK. Site: TTTTGTGCATTTGAACAATA at -100 (score 5.4). Genes: grtP (EF2647): D-glycerate transporter, GntP family; garK (EF2646): Glycerate kinase (EC 2.7.1.31).

Biological process: Glycerate utilization
Effector: D-glycerate
Regulator family: SdaR
Regulator locus tag: EF2645
Regulog: SdaR - Enterococcaceae
